PFKL
Type: protein
Organism: Homo sapiens
Identifier: P17858
Protein name: ATP-dependent 6-phosphofructokinase, liver type

Curated causal relations that act on it:
beta-D-fructofuranose 2,6-bisphosphate (small molecule) up-regulates the activity of PFKL by binding.
  Evidence (PMID 19454274; Homo sapiens): The PFKFB enzymes synthesize fructose-2,6-bisphosphate (F2,6BP) which allosterically activates 6-phosphofructo-1-kinase (PFK-1), a rate-limiting enzyme and essential control point in the glycolytic pathway. PFK-1 is inhibited by ATP when energy stores are abundant and F2,6BP can override this inhibition and enhance glucose uptake and glycolytic flux

OGA (Protein O-GlcNAcase) up-regulates the activity of PFKL by deglycosylation at Ser529 (CVIPATIsNNVPGTD).
  Evidence (PMID 26399441; Homo sapiens): Our previous investigation on O-GlcNAcylation of PFK1 has demonstrated that O-GlcNAcylation inhibits PFK1 enzyme activity In cells, a single set of antagonistic enzymes-O-GlcNAc transferase (OGT) and O-GlcNAc hydrolase are responsible for the addition and removal of GlcNAc moiety, respectively.

OGT (UDP-N-acetylglucosamine--peptide N-acetylglucosaminyltransferase 110 kDa subunit) down-regulates the activity of PFKL by glycosylation at Ser529 (CVIPATIsNNVPGTD).
  Evidence (PMID 22923583; Homo sapiens, HEK-293 cell): O-GlcNAcylation was induced at serine 529 of phosphofructokinase 1 (PFK1) in response to hypoxia. Glycosylation inhibited PFK1 activity and redirected glucose flux through the pentose phosphate pathway  O-GlcNAc transferase (OGT) catalyzes the transfer of N-acetylglucosamine from uridine diphospho-N-acetylglucosamine (UDP-GlcNAc) to serine or threonine residues

CyclinD3/CDK6 (complex: CCND3, CDK6) down-regulates the activity of PFKL by phosphorylation.
  Evidence (PMID 28607489; in vitro): In vitro kinase reactions revealed that all three PFK1 isoforms (PFKP, PFKL, PFKM) and PKM2 were phosphorylated by cyclin D3-CDK6 (Extended Data Fig. 2a–d, Supplementary Table 4).